Caption: Involvement of SHOT-RNAs in sex hormone-dependent breast and prostate cancers. The sex hormone signaling pathway promotes angiogenin (ANG)-mediated cleavage of the anticodon loop of mature aminoacylated tRNAs, which causes accumulation of Sex HOrmone-dependent TRNA-derived RNAs (SHOT-RNAs). 5′-SHOT-RNAs contain a phosphate (P) at the 5′-end and a 2′,3′-cyclic phosphate (cP) at the 3′-end, whereas 3′-SHOT-RNAs contain a hydroxyl group (OH) at the 5′-end and an amino acid (aa) at the 3′-end. 5′-SHOT-RNAs enhance cell proliferation and thereby may promote tumorigenesis and tumor growth.
Paper: SHOT-RNAs: A novel class of tRNA-derived functional RNAs expressed in hormone-dependent cancers. Shozo Honda, et al. Mol Cell Oncol. 2016 Mar;3(2):e1079672. PMC4905382, F1
Pathway figure: Involvement of SHOT-RNAs in sex hormone-dependent breast and prostate cancers
